A biosynthetic gene cluster
Organism: Actinokineospora diospyrosa (NCBI taxon 103728)
Biosynthetic class: ribosomal, RiPP
Locus: MW686201.1, positions 1-6932. Evidence linking the locus to the compound: Heterologous expression
Annotation: completeness unknown, quality questionable.

Genes, in cluster order
QYZ85378.1 (57 aa, + strand): DisA. predicted role: biosynthetic, additional; domains TIGR03731
QYZ85379.1 (1018 aa, + strand): DisB. predicted role: biosynthetic; domains Lant_dehydr_N, Lanthipeptide_LanB_RRE, Lant_dehydr_C
QYZ85380.1 (437 aa, + strand): DisC. predicted role: biosynthetic; domains LANC_like
QYZ85381.1 (211 aa, + strand): DisD. predicted role: biosynthetic, additional; domains Flavoprotein
QYZ85382.1 (304 aa, + strand): DisT. predicted role: transport
QYZ85383.1 (254 aa, + strand): DisU. predicted role: transport

References: doi:10.1016/j.cclet.2021.06.010

This cluster makes daspyromycin A, daspyromycin B (MIBiG BGC0002635).

Compounds
daspyromycin A
daspyromycin B